Caption: Lactate is an important metabolic regulator in HCC. Key enzymes, like LDHA, enhance glycolysis, while low LDHB levels sustain high lactate, correlating with poor prognosis. MCTs facilitate lactate transport, contributing to an acidic TME and chemotherapy resistance. Additionally, lactate activates GPR81, affecting immune responses and DNA repair. Lactylation further modifies proteins, impacting metabolic pathways. Understanding these mechanisms may lead to the development of novel targeted therapies for HCC
Paper: Targeting aerobic glycolysis combats tyrosine kinase inhibitor resistance of hepatocellular carcinoma. Longtao Zhao, et al. Int J Cancer. 2025 Aug 16;158(3). PMC12670359, F2
Pathway figure: Lactate is an important metabolic regulator in HCC
